Capsaicin
Xenopus laevis, Comparative Toxicogenomics Database, MeSH D002211

Interactions in context:
- TRPV1 protein affects the susceptibility to Capsaicin (PMID 27022021)
